7-cyano-7-deazaguanine biosynthesis in Staphylococcus epidermidis (strain ATCC 35984 / DSM 28319 / BCRC 17069 / CCUG 31568 / BM 3577 / RP62A)

Class: Purine metabolism

Member: 7-cyano-7-deazaguanine synthase, gene queC (SERP0373), UniProt Q5HR20, EC 6.3.4.20
  7-carboxy-7-carbaguanine + NH4(+) + 2 ATP => 7-cyano-7-carbaguanine + 2 AMP + 2 diphosphate + 2 H(+) [RHEA:27982]
  7-carboxy-7-carbaguanine + ATP + H(+) => 7-carboxyadenylyl-7-carbaguanine + diphosphate [RHEA:85175]
  7-carboxyadenylyl-7-carbaguanine + NH4(+) => 7-amido-7-carbaguanine + AMP + 2 H(+) [RHEA:85179]
  7-amido-7-carbaguanine + ATP => 7-iminomethyladenylyl-7-carbaguanine + diphosphate [RHEA:85183]
  7-iminomethyladenylyl-7-carbaguanine => 7-cyano-7-carbaguanine + AMP + H(+) [RHEA:85187]
  Cofactors: Zn(2+)
  Evidence for the pathway: by sequence model
